Reaction: 1-Alkyl-sn-glycerol-3-phosphates + ADP = ATP + a 1-O-alkyl-sn-glycerol
Not balanced or not checked.
Compounds:
- 1-Alkyl-sn-glycerol-3-phosphates (MNXM343313; seedM:cpd21772), C4H8O6P*, charge -2, SMILES [*]COC[C@@H](O)COP(=O)([O-])[O-]
- ADP (MNXM40333; chebi:456216), C10H12N5O10P2, charge -3, SMILES NC1=NC=NC2=C1N=CN2[C@@H]1O[C@H](COP(=O)([O-])OP(=O)([O-])[O-])[C@@H](O)[C@H]1O
- ATP (MNXM3; chebi:30616), C10H12N5O13P3, charge -4, SMILES NC1=NC=NC2=C1N=CN2[C@@H]1O[C@H](COP(=O)([O-])OP(=O)([O-])OP(=O)([O-])[O-])[C@@H](O)[C@H]1O
- a 1-O-alkyl-sn-glycerol (MNXM728899; chebi:15850), C3H7O3*, charge 0, SMILES [*]OC[C@@H](O)CO

The same reaction in each source database:
- ModelSEED: ATP + 1-Alkyl-sn-glycerol = ADP + H+ + 1-Alkyl-sn-glycerol-3-phosphates

Names: alkylglycerol phosphotransferase; 1-alkylglycerol kinase (phosphorylating); ALKYLGLYCEROL-KINASE-RXN.c; ATP-alkylglycerol phosphotransferase; ATP: 1-alkyl-sn-glycerol phosphotransferase; ATP:1-O-alkyl-sn-glycerol 3-phosphotransferase; alkylglycerol kinase
EC numbers: 2.7.1.93 (alkylglycerol kinase)
Source identifiers: ModelSEED rxn19137
MetaNetX MNXR175295
